HCMV Late Events

Organism: Homo sapiens
Source: Reactome R-HSA-9610379; GO: viral life cycle (GO:0019058)

Once Human Cytomegalovirus (HCMV) Immediate Early (IE) and Delayed Early (DE) gene products begin to appear the processes driving DNA replication, Late (L) gene expression, and virion assembly begin.
PMID: 21483467, 25327590, 25894764

Part of: HCMV Infection

Steps in order:

Step 1. Initiation of HCMV DNA Replication
HCMV Replisome + HNRNPK + HCMV Genome DNA Synthesis Initiation Complex + CEBPD + dNTP → Replicating HCMV Genome Complex
Location: nucleoplasm
DNA synthesis occurs in the nucleus and relies on a core set of virus-coded proteins composed of replication fork machinery that work together to promote replication initiation on the oriLyt region. DNA synthesis initiates in the vicinity of oriLyt as soon as essential virus encoded proteins appear, producing high molecular weight replication intermediates. Onset of viral DNA synthesis licenses transcription of a subset of the late class (L) of viral genes, many of which encode proteins that take part in virion assembly.
Where:
  HCMV Replisome = complex of Heterotrimeric Helicase-primase, DBP(1-1235), UL54, UL44
  Heterotrimeric Helicase-primase = complex of HELI, UL102, UL70
  HCMV Genome DNA Synthesis Initiation Complex = complex of Heterotrimeric Helicase-primase, UL112/UL113, ppUL84:IE2-p86, Human herpesvirus 5 Genome - Merlin Strain (AY446894) (DNA)
  ppUL84:IE2-p86 = complex of UL122, UL84
  dNTP = 2'-deoxyribonucleoside triphosphate
  Replicating HCMV Genome Complex = complex of HCMV Replisome, HNRNPK, HCMV Genome DNA Synthesis Initiation Complex, CEBPD
Next: step 2

Step 2. Assembly of the HCMV Genome DNA Replication Complex
Heterotrimeric Helicase-primase + UL112/UL113 + ppUL84:IE2-p86 + Human herpesvirus 5 Genome - Merlin Strain (AY446894) (DNA) → HCMV Genome DNA Synthesis Initiation Complex
Location: nucleoplasm
During late stages of Human Cytomegalovirus (HCMV) infection viral DNA replication is established. Viral Proteins, UL36, UL49, UL80, UL100, UL117, UL112-UL113, and TRS1 all play a role in DNA replication. UL76 was found to modulate the expression of the essential protein UL77 possibly as part of a mechanism to modulate UL77 levels required for efficient viral replication. Furthermore UL55 and UL76 were found to inhibit DNA replication suggesting that these viral factors are likely key proteins to fine-tune the replication process.
PMID: 24904534
Next: step 3

Step 3. HCMV Genome Replication Completion
Replicating HCMV Genome Complex + Terminase Complex → HCMV Genome:Terminase Complex + HCMV Replisome + HNRNPK + HCMV Genome DNA Synthesis Initiation Complex + CEBPD
Location: nucleoplasm
Human Cytomegalovirus (HCMV) DNA synthesis may start replication using a theta form initiating at an origin and generating a replication bubble before switching to a rolling circle mode of replication. The architecture of replicating DNA is consistent with concatemeric structures generated by rolling circle form of replication, and this is the likely template for the genome encapsidation. Replication ends with the association of the Terminase complex and the threading of the completed genome into the procapsid
Where:
  Terminase Complex = complex of TRM2, TRM1, TRM3
  HCMV Genome:Terminase Complex = complex of Terminase Complex, Human herpesvirus 5 Genome - Merlin Strain (AY446894) (DNA)
Next: step 4

Step 4. Late (L) Gene Expression
Transcriptionally Active HCMV Genome [nucleoplasm] → UL25 [cytosol] + UL146 [cytosol] + CVC1 [cytosol] + UL14 [cytosol] + UL144 [cytosol] + UL147 [cytosol] + UL82 [cytosol] + UL2 [cytosol] + UL22A [cytosol] + UL31 [cytosol] + RL8A [cytosol] + UL9 [cytosol] + UL103 [cytosol] + UL147A [cytosol] + UL15A [cytosol] + UL7 [cytosol] + UL117 [cytosol] + RL9A [cytosol] + MCP [cytosol] + UL25 [cytosol] + UL121 [cytosol] + UL41A [cytosol] + UL80(1-708) [cytosol] + UL91 [cytosol] + UL130 [cytosol] + UL29 [cytosol] + RL11 [cytosol] + US32 [cytosol] + UL148 [cytosol] + UL43 [cytosol] + UL120 [cytosol] + UL18 [cytosol] + UL131A [cytosol] + UL111A [cytosol] + UL92 [cytosol]
Activators (+): Late Gene Specific Complex [nucleoplasm]
Once Human Cytomegalovirus (HCMV) viral DNA synthesis is underway transcription of a subset of the late class (L) of viral genes, many of which encode proteins that take part in virion assembly ensues.
Where:
  Transcriptionally Active HCMV Genome = complex of Acetylated core histone octamer, Human herpesvirus 5 Genome - Merlin Strain (AY446894) (DNA)
  Acetylated core histone octamer = complex of Acetylated histone H3:H4 tetramer, 2 Acetylated histone H2A:H2B
  Acetylated histone H3:H4 tetramer = complex of 2 AcK-HIST1H4, 2 AcK(5,15,19,24)-histone H3
  AcK-HIST1H4 = any of AcK6-HIST1H4 (H4C1), AcK9-HIST1H4 (H4C1), AcK17-HIST1H4 (H4C1)
  AcK6-HIST1H4 (H4C1): with N6-acetyl-L-lysine at 6
  AcK9-HIST1H4 (H4C1): with N6-acetyl-L-lysine at 9
  AcK17-HIST1H4 (H4C1): with N6-acetyl-L-lysine at 17
  AcK(5,15,19,24)-histone H3 = any of AcK(5,15,19,24)-HIST1H3A, AcK(5,15,19,24)-HIST2H3A
  AcK(5,15,19,24)-HIST1H3A = any of Histone H3a (H3C1) {N6-acetyl-L-lysine at 5}, Histone H3a (H3C1) {N6-acetyl-L-lysine at 15}, Histone H3a (H3C1) {N6-acetyl-L-lysine at 16}, Histone H3a (H3C1) {N6-acetyl-L-lysine at 24}
  AcK(5,15,19,24)-HIST2H3A = any of AcK5-HIST2H3A (H3C15), Ack15-HIST2H3A (H3C15), AcK19-HIST2H3A (H3C15), AcK24-HIST2H3A (H3C15)
  AcK5-HIST2H3A (H3C15): with N6-acetyl-L-lysine at 5
  Ack15-HIST2H3A (H3C15): with N6-acetyl-L-lysine at 15
  AcK19-HIST2H3A (H3C15): with N6-acetyl-L-lysine at 19
  AcK24-HIST2H3A (H3C15): with N6-acetyl-L-lysine at 24
  Acetylated histone H2A:H2B = complex of AcK(6,13,16,21)- histone H2B, AcK-histone H2A
  AcK(6,13,16,21)- histone H2B = any of AcK(6,13,16,21)-histone HIST1H2B, AcK(6,13,16,21)-HIST2H2BE, AcK(6,13,16,21)-HIST2H2BF, AcK(6,13,16,21)-HIST3H2BB
  AcK(6,13,16,21)-histone HIST1H2B = any of AcK(7,14,17,22)-HIST1H2BA, AcK(6,13,16,21)-HIST1H2BB, AcK(6,13,16,21)-HIST1H2BC, AcK(6,13,16,21)-HIST1H2BD, AcK(6,13,16,21)-HIST1H2BH, AcK(6,13,16,21)-HIST1H2BJ, AcK(6,13,16,21)-HIST1H2BK, AcK(6,13,16,21)-HIST1H2BL, AcK(6,13,16,21)-HIST1H2BM, AcK(6,13,16,21)-HIST1H2BN, AcK(6,13,16,21)-HIST1H2BO
  AcK(7,14,17,22)-HIST1H2BA = any of AcK22-HIST1H2BA (H2BC1), AcK17-HIST1H2BA (H2BC1), AcK14-HIST1H2BA (H2BC1), AcK7-HIST1H2BA (H2BC1)
  AcK22-HIST1H2BA (H2BC1): with N6-acetyl-L-lysine at 22
  AcK17-HIST1H2BA (H2BC1): with N6-acetyl-L-lysine at 17
  AcK14-HIST1H2BA (H2BC1): with N6-acetyl-L-lysine at 14
  AcK7-HIST1H2BA (H2BC1): with N6-acetyl-L-lysine at 7
  AcK(6,13,16,21)-HIST1H2BB = any of AcK6-HIST1H2BB (H2BC3), AcK13-HIST1H2BB (H2BC3), AcK16-HIST1H2BB (H2BC3), AcK21-HIST1H2BB (H2BC3)
  AcK6-HIST1H2BB (H2BC3): with N6-acetyl-L-lysine at 6
  AcK13-HIST1H2BB (H2BC3): with N6-acetyl-L-lysine at 13
  AcK16-HIST1H2BB (H2BC3): with N6-acetyl-L-lysine at 16
  AcK21-HIST1H2BB (H2BC3): with N6-acetyl-L-lysine at 21
  AcK(6,13,16,21)-HIST1H2BC = any of AcK6-HIST1H2BC (H2BC4), AcK13-HIST1H2BC (H2BC4), AcK16-HIST1H2BC (H2BC4), AcK21-HIST1H2BC (H2BC4)
  AcK6-HIST1H2BC (H2BC4): with N6-acetyl-L-lysine at 6
  AcK13-HIST1H2BC (H2BC4): with N6-acetyl-L-lysine at 13
  AcK16-HIST1H2BC (H2BC4): with N6-acetyl-L-lysine at 16
  AcK21-HIST1H2BC (H2BC4): with N6-acetyl-L-lysine at 21
  AcK(6,13,16,21)-HIST1H2BD = any of Histone H2B.b (H2BC5) {N6-acetyl-L-lysine at 6}, AcK13-HIST1H2BD (H2BC5), Histone H2B.b (H2BC5) {N6-acetyl-L-lysine at 16}, AcK21-HIST1H2BD (H2BC5)
  AcK13-HIST1H2BD (H2BC5): with N6-acetyl-L-lysine at 13
  AcK21-HIST1H2BD (H2BC5): with N6-acetyl-L-lysine at 21
  AcK(6,13,16,21)-HIST1H2BH = any of AcK6-HIST1H2BH (H2BC9), AcK13-HIST1H2BH (H2BC9), AcK16-HIST1H2BH (H2BC9), Histone H2B.j (H2BC9)
  AcK6-HIST1H2BH (H2BC9): with N6-acetyl-L-lysine at 6
  AcK13-HIST1H2BH (H2BC9): with N6-acetyl-L-lysine at 13
  AcK16-HIST1H2BH (H2BC9): with N6-acetyl-L-lysine at 16
  Histone H2B.j (H2BC9): with N6-acetyl-L-lysine at 21
  AcK(6,13,16,21)-HIST1H2BJ = any of AcK6-HIST1H2BJ, AcK13-HIST1H2BJ, Histone H2B.r, AcK21-HIST1H2BJ
  AcK6-HIST1H2BJ: with N6-acetyl-L-lysine at 6
  AcK13-HIST1H2BJ: with N6-acetyl-L-lysine at 13
  Histone H2B.r: with N6-acetyl-L-lysine at 16
  AcK21-HIST1H2BJ: with N6-acetyl-L-lysine at 21
  AcK(6,13,16,21)-HIST1H2BK = any of AcK6-HIST1H2BK, Histone H2B K, AcK16-HIST1H2BK, AcK21-HIST1H2BK
  AcK6-HIST1H2BK: with N6-acetyl-L-lysine at 6
  Histone H2B K: with N6-acetyl-L-lysine at 13
  AcK16-HIST1H2BK: with N6-acetyl-L-lysine at 16
  AcK21-HIST1H2BK: with N6-acetyl-L-lysine at 21
  AcK(6,13,16,21)-HIST1H2BL = any of AcK6-HIST1H2BL, AcK13-HIST1H2BL, AcK16-HIST1H2BL, AcK21-HIST1H2BL
  AcK6-HIST1H2BL: with N6-acetyl-L-lysine at 6
  AcK13-HIST1H2BL: with N6-acetyl-L-lysine at 13
  AcK16-HIST1H2BL: with N6-acetyl-L-lysine at 16
  AcK21-HIST1H2BL: with N6-acetyl-L-lysine at 21
  AcK(6,13,16,21)-HIST1H2BM = any of AcK6-HIST1H2BM, AcK13-HIST1H2BM, AcK16-HIST1H2BM, AcK21-HIST1H2BM
  AcK6-HIST1H2BM: with N6-acetyl-L-lysine at 6
  AcK13-HIST1H2BM: with N6-acetyl-L-lysine at 13
  AcK16-HIST1H2BM: with N6-acetyl-L-lysine at 16
  AcK21-HIST1H2BM: with N6-acetyl-L-lysine at 21
  AcK(6,13,16,21)-HIST1H2BN = any of AcK6-HIST1H2BN, AcK13-HIST1H2BN, AcK16-HIST1H2BN, AcK21-HIST1H2BN
  AcK6-HIST1H2BN: with N6-acetyl-L-lysine at 6
  AcK13-HIST1H2BN: with N6-acetyl-L-lysine at 13
  AcK16-HIST1H2BN: with N6-acetyl-L-lysine at 16
  AcK21-HIST1H2BN: with N6-acetyl-L-lysine at 21
  AcK(6,13,16,21)-HIST1H2BO = any of AcK6-HIST1H2BO, AcK13-HIST1H2BO, AcK16-HIST1H2BO, AcK21-HIST1H2BO
  AcK6-HIST1H2BO: with N6-acetyl-L-lysine at 6
  AcK13-HIST1H2BO: with N6-acetyl-L-lysine at 13
  AcK16-HIST1H2BO: with N6-acetyl-L-lysine at 16
  AcK21-HIST1H2BO: with N6-acetyl-L-lysine at 21
  AcK(6,13,16,21)-HIST2H2BE = any of AcK6-HIST2H2BE, AcK13-HIST2H2BE, Histone H2B.q, AcK21-HIST2H2BE
  AcK6-HIST2H2BE: with N6-acetyl-L-lysine at 6
  AcK13-HIST2H2BE: with N6-acetyl-L-lysine at 13
  Histone H2B.q: with N6-acetyl-L-lysine at 16
  AcK21-HIST2H2BE: with N6-acetyl-L-lysine at 21
  AcK(6,13,16,21)-HIST2H2BF = any of AcK6-HIST2H2BF, AcK13-HIST2H2BF, AcK16-HIST2H2BF, AcK21-HIST2H2BF
  AcK6-HIST2H2BF: with N6-acetyl-L-lysine at 6
  AcK13-HIST2H2BF: with N6-acetyl-L-lysine at 13
  AcK16-HIST2H2BF: with N6-acetyl-L-lysine at 16
  AcK21-HIST2H2BF: with N6-acetyl-L-lysine at 21
  AcK(6,13,16,21)-HIST3H2BB = any of AcK6-HIST3H2BB, AcK13-HIST3H2BB, AcK16-HIST3H2BB, AcK21-HIST3H2BB
  AcK6-HIST3H2BB: with N6-acetyl-L-lysine at 6
  AcK13-HIST3H2BB: with N6-acetyl-L-lysine at 13
  AcK16-HIST3H2BB: with N6-acetyl-L-lysine at 16
  AcK21-HIST3H2BB: with N6-acetyl-L-lysine at 21
  AcK-histone H2A = any of AcK-histone HIST1H2A, AcK-histone HIST2H2A, AcK-HIST3H2A
  AcK-histone HIST1H2A = any of Ack-HIST1H2AA (H2AC1), Ack-HIST1H2AB (H2AC4), Ack-HIST1H2AC (H2AC6), Ack-HIST1H2AD (H2AC7), Ack-HIST1H2AG, Ack-HIST1H2AH, Ack-HIST1H2AJ
  Ack-HIST1H2AA (H2AC1): with N6-acetyl-L-lysine
  Ack-HIST1H2AB (H2AC4): with N6-acetyl-L-lysine
  Ack-HIST1H2AC (H2AC6): with N6-acetyl-L-lysine
  Ack-HIST1H2AD (H2AC7): with N6-acetyl-L-lysine
  Ack-HIST1H2AG: with N6-acetyl-L-lysine
  Ack-HIST1H2AH: with N6-acetyl-L-lysine
  Ack-HIST1H2AJ: with N6-acetyl-L-lysine
  AcK-histone HIST2H2A = any of AcK-HIST2H2AA3, AcK-HIST2H2AB, AcK-HIST2H2AC
  AcK-HIST2H2AA3: with N6-acetyl-L-lysine
  AcK-HIST2H2AB: with N6-acetyl-L-lysine
  AcK-HIST2H2AC: with N6-acetyl-L-lysine
  AcK-HIST3H2A: with N6-acetyl-L-lysine
  Late Gene Specific Complex = complex of UL95, DBP(1-1235), UL44, UL87, UL79
Follows, from another pathway: Transcriptional Activation of the HCMV Genome (in HCMV Early Events); Delayed Early (DE) Gene Expression (in HCMV Early Events)
Next: step 5

Step 5. Binding of pPR-AP to pAP to form the pPR-AP:pAP Complex
2 UL80(1-708) → pPR-AP:pAP
Location: cytosol
The process of capsid formation begins with the formation of the maturational protease precursor complex (pPR-AP:pAP).
Where:
  pPR-AP:pAP = complex of 2 UL80(1-708)
PMID: 18637507
Next: step 6

Step 6. Binding of the major capsid protein (MCP) to the pPR-AP:pAP complex
MCP + pPR-AP:pAP → MCP:pPR-AP:pAP Complex
Location: cytosol
The process of capsid formation gets underway when the newly translated major capsid protein (MCP) associates with the maturational protease precursor complex (pPR-AP:pAP). Once the complex is formed it is transported into the nucleus.
Where:
  MCP:pPR-AP:pAP Complex = complex of MCP, pPR-AP:pAP
Next: step 7

Step 7. Transport of MCP:pPR-AP:pAP Complex into the Nucleous
MCP:pPR-AP:pAP Complex [cytosol] → MCP:pPR-AP:pAP Complex [nucleoplasm]
Activators (+): Nuclear Pore Complex (NPC) [nuclear envelope]
The process of capsid continues with the rranslocation of SCP, Triplex (TRI) complex, CVC complex, and accessory proteins from the cytoplasm into the nucleous, joing MCP and the maturational protease precursor complex (pPR-AP:pAP). Together these are the structural foundation of the Procapsid.
Where:
  Nuclear Pore Complex (NPC) = complex of 16 NUP210, 32 Nup107-160 complex, 32 Nup62 Complex, 32 Nup93 complex, 16 Tpr, 16 POM121, 32 Nup50, 8 Nup153, 8 AAAS(1-546), 8 Nup214, 48 RAE1, 8 NUP98, 16 Nup188, 8 RANBP2, 16 NUPL2 (NUP42), 32 NDC1, 32 Nup88, 16 SEH1L-2
  Nup107-160 complex = complex of Nup107, SEC13, NUP98-5, Nup37, Nup133, SEH1L-1, Nup85, Nup160, Nup43
  Nup62 Complex = complex of Nup62, Nup54, NUP58
  NUP58 = any of NUP58-1, NUP58-2
  Nup93 complex = complex of Nup93, NUP35, Nup205, Nup155
  POM121 = any of POM121, POM121C
  NUP98 = any of NUP98-4, NUP98-3
Next: step 8

Step 8. pPR-AP:pAP cleaves the MCP:pPR-AP:pAP Complex
MCP:pPR-AP:pAP Complex → UL80(1-335) + UL80(1-708) + MCP
Location: nucleoplasm
Catalysed by: pPR-AP:pAP, ATP-dependent peptidase activity
The maturational protease (PR) processes both pPR-AP and pPR in a pathway that releases PR, pAP, and AP. Although pAP is sufficient for procapsid assembly, self-cleavage of pPR-AP to PR and release of a number of pAP and pPR-AP products are required for proper DNA encapsidation and production of nucleocapsids. Precise protease cleavage steps lead to the release of major capsid protein (MCP), inactivation of the protease, and orchestration of the replacement of the scaffold in procapsids with viral DNA. PR and AP, as well as pAP forms, are completely removed from nucleocapsids into which DNA has been packaged.
Next: step 9

Step 9. Translocation of SCP, Triplex (TRI) complex, CVC complex, and Accessory Proteins from the cytoplasm into the nucleous
SCP [cytosol] + TR2:TR1 [cytosol] + UL96 [cytosol] + UL104 [cytosol] + UL32 [cytosol] + CVC1:CVC2 [cytosol] + TRM1 [cytosol] → CVC1:CVC2 [nucleoplasm] + UL104 [nucleoplasm] + SCP [nucleoplasm] + UL32 [nucleoplasm] + TR2:TR1 [nucleoplasm] + TRM1 [nucleoplasm] + UL96 [nucleoplasm]
Activators (+): Nuclear Pore Complex (NPC) [nuclear envelope]
The process of capsid continues with the rranslocation of SCP, Triplex (TRI) complex, CVC complex, and accessory proteins from the cytoplasm into the nucleous, joing MCP and the maturational protease precursor complex (pPR-AP:pAP). Together these are the structural foundation of the Procapsid.
Where:
  TR2:TR1 = complex of TRX2, TRX1
  CVC1:CVC2 = complex of CVC2, CVC1
Next: step 10

Step 10. Assembly of HCMV Procapsid
UL80(1-335) [nucleoplasm] + UL80(1-708) [nucleoplasm] + 955 MCP [nucleoplasm] + 12 UL104 [nucleoplasm] + 960 UL132 [nucleoplasm] + 960 SCP [nucleoplasm] + 320 TR2:TR1 [nucleoplasm] → HCMV B Capsid [viral capsid]
The procapsid shell is made up of major capsid proteins (MCP)-containing capsomeres, with six copies of MCP per hexon and five copies of MCP per penton. One of the 12 pentons in each capsid is composed entirely of portal protein (PORT), the UL104 protein, a self-assembling homododecamer. The PORT penton provides a channel for viral DNA encapsidation. Triplex (TRI) complex TRI1:TRI2 is added to stabilize hexons and pentons, and small capsid protein (SCP )decorates the outer capsid surface, interacting with MCP at hexon tips.
Before the capsid has aquired the genome, it is designated a B capsid. Three capsid forms accumulate in the nucleus of herpesvirus-infected cells: A capsids that lack both scaffold and packaged viral DNA, B capsids that contain scaffold but lack viral DNA, and C capsids, contains viral DNA in place of scaffold and probably represents nucleocapsids in the process of maturation.
Where:
  HCMV B Capsid = complex of 12 UL104, 960 SCP, UL80(1-708), 960 UL32, UL80(1-335), 320 TR2:TR1, 955 MCP
Next: step 18, step 11

Step 11. Packaging of Viral Genome Into C Capsids
vRNA-2 (RNA4.9) [nucleoplasm] + HCMV Genome:Terminase Complex [nucleoplasm] + UL52 [nucleoplasm] + vRNA-1 (RNA4.9) [nucleoplasm] + HCMV B Capsid [viral capsid] → UL80(1-335) [nucleoplasm] + UL80(1-708) [nucleoplasm] + HCMV C Capsid [viral capsid] + Terminase Complex [nucleoplasm]
The preformed procapsids are made in the nucleus proximal to DNA replication compartments. Encapsidation of unit-length viral DNA genomes depends on a terminase complex interacting with a specialized PORT penton. Terminase machinery recognizes free genomic ends and threads a single genome length of DNA through the PORT channel into each capsid. This process begins and ends at pac elements within terminal repeated a sequences, proceeding in a directional manner (S component first) on concatemeric DNA. A 129-bp region contains both cis-acting pac elements (pac1 and pac2) and is sufficient to direct cleavage and packaging leaving single-base 3 ́ extensions at both genomic ends.
Once the capsid has aquired the genome, it is designated a C capsid. Three capsid forms accumulate in the nucleus of herpesvirus-infected cells: A capsids that lack both scaffold and packaged viral DNA, B capsids that contain scaffold but lack viral DNA, and C capsids, contains viral DNA in place of scaffold and probably represents nucleocapsids in the process of maturation.
Where:
  HCMV C Capsid = complex of vRNA-2 (RNA4.9), 12 UL104, 960 SCP, vRNA-1 (RNA4.9), 960 UL32, 320 TR2:TR1, 955 MCP, Human herpesvirus 5 Genome - Merlin Strain (AY446894) (DNA)
PMID: 9696791
Next: step 12

Step 12. C Nucleocapsid Assembly
HCMV C Capsid [viral capsid] + 60 CVC1:CVC2 [nucleoplasm] + 1500 UL32 [nucleoplasm] + UL96 [nucleoplasm] → HCMV C Nucleocapsid [viral tegument]
An infectious C capsid aquires both tegument and transport protein in the nucleus. A putative capsid vertex capping complex (CVC), composed of UL77 (CVC1) and UL93 (CVC2) proteins, decorates penton tips, and the UL51 and UL52 proteins are added to provide capsid stability. The order of addition of capsid vertex and stabilizing proteins (UL77, UL93, UL51, and UL52) remains to be established. It is not yet resolved whether these proteins are to be considered components of the capsid or tegument. The most capsid-proximal major tegument protein in HCMV is the UL32 protein, pp150, added to nucleocapsids in the nucleus and accompanying maturing particles to the cytoplasm. The pp150 and ppUL96 proteins stabilize nucleocapsids in a common pathway of translocation to cytoplasmic sites of envelopment.
Where:
  HCMV C Nucleocapsid = complex of HCMV C Capsid, 60 CVC1:CVC2, UL96, 1500 UL32
Next: step 13

Step 13. HCMV C Nucleocapsid Translocation
NEC2 [nucleoplasm] + HCMV C Nucleocapsid [viral tegument] → HCMV C Nucleocapsid:NEC2 [host cell viral assembly compartment]
Catalysed by: Nuclear Egress Complex (NEC) [nucleoplasm], transmembrane protein transporter activity
Activators (+): Nuclear Egress Complex (NEC) [nucleoplasm]
Nucleocapsid C transport from the nucleus to the cytoplasm is carried out by a herpesvirus-conserved nuclear egress complex (NEC). The NEC is located at the inner nuclear membrane. This is probably one quality control step where preference is afforded to DNA-containing C capsids (nucleocapsids) over B capsids, possibly mediated by tegument proteins that associate with C capsids.The NEC is composed of a type II membrane-spanning component (NEC1, UL50 gene product) together with a nuclear lamina-interacting component (NEC2, UL53 gene product). This complex facilitates egress from the nucleus by recruiting cellular and viral protein kinases to phosphorylate and disrupt the nuclear lamina cage and allow nucleocapsid passage. Consistent with this, NEC1 or NEC2 mutant viruses in many herpesviruses including MCMV and HCMV accumulate nucleocapsids (C capsids) in the nucleus. In HCMV, host protein kinase C functions interchangeably with viral ppUL97/VPK, cellular p32, and the lamin B receptor in the NEC to phosphorylate lamins. Nucleocapsids are delivered to the cytoplasm with pp53/NEC2 remaining attached. ppUL53 accompanies the nucleocapsid as it is transported through the cytoplasm and becomes part of the tegument in mature virions. ppUL50/NEC1 remains in the nucleus and apparently cycles ppUL53.
Where:
  HCMV C Nucleocapsid:NEC2 = complex of HCMV C Nucleocapsid, NEC2
  Nuclear Egress Complex (NEC) = complex of NEC1, NEC2
Next: step 14

Step 14. Addition of Tegument to HCMV Nucleocapsid C
15 UL26 [cytosol] + 750 RIR1(1-906) [cytosol] + UL82 [cytosol] + 100 UL88 [host cell viral assembly compartment] + UL24 [host cell viral assembly compartment] + HCMV C Nucleocapsid:NEC2 [host cell viral assembly compartment] + UL23 [host cell viral assembly compartment] + 200 UL94 [host cell viral assembly compartment] + UL112/UL113 [cytosol] + UL38 [cytosol] + 220 TRS1 [cytosol] + 220 IRS1(1-847) [cytosol] + UL103 [cytosol] + UL96 [cytosol] + US23 [cytosol] + UL71 [host cell viral assembly compartment] + 350 UL25 [cytosol] + UL83 [host cell viral assembly compartment] + 80 UL35 [cytosol] + UL44 [cytosol] + UL79 [host cell viral assembly compartment] + UL84 [cytosol] + UL36 [cytosol] + UL69 [host cell viral assembly compartment] + UL99 [host cell viral assembly compartment] + 240 UL47:UL48 [host cell viral assembly compartment] + UL97 [cytosol] + UL43 [cytosol] + UL76 [host cell viral assembly compartment] + US22 [cytosol] + UL54 [cytosol] → HCMV Tegumented Virion [viral tegument] + NEC2 [cytosol]
Nucleocapsids most likely reach the cytoplasm by obtaining a temporary envelope at the inner nuclear membrane passage through the perinuclear space and de-envelopment at the outer nuclear membrane. Once delivered to the cytoplasm, further assembly occurs within the cytoplasmic viral assembly compartment (AC) composed of cellular membranes and organelles that support the final steps in maturation and release. Subsequently transport is directed to sites where tegumented nucleocapsids obtain a second, final envelope to become virions.
Where:
  UL47:UL48 = complex of UL48, UL47
  HCMV Tegumented Virion = complex of UL71, UL36, 220 IRS1(1-847), UL84, 15 UL26, 220 TRS1, UL79, 1500 UL32, UL99, UL54, 240 UL47:UL48, UL83, 2 UL96, UL97, 750 RIR1(1-906), UL76, US23, HCMV C Capsid, UL24, UL112/UL113, UL43, 100 UL88, UL82, US22, UL103, 350 UL25, UL44, 200 UL94, UL38, 60 CVC1:CVC2, UL23, 80 UL35, UL69
Next: step 15

Step 15. HCMV Formation of Final Envelopment Complex
gM:gN [endosome membrane] + CHMP1A [cytosol] + HCMV Tegumented Virion [viral tegument] + VPS4A [cytosol] → HCMV Vesicle Formation Complex [cytosol]
Activators (+): ESCRT Regulator Complex [cytosol]
VPS4A and CHMP1A components localize within the assembly compartment (AC), with a striking colocalization of the chromatin modifying protein 1A (CHMP1A) and assembled gM:gN. Both the Vps4A and CHMP1A localized in the vicinity of viral cytoplasmic assembly compartments are sites of viral maturation that develop in human cytomeglovirus (HCMV)-infected cells. The accumulation of viral tegument also occurs during this step of viral maturation.
Both Vps4A and CHMP1A are localized in the vicinity of viral cytoplasmic assembly compartments, sites of viral maturation that develop in CMV-infected cells. Localization of CHMP1A and Vps4A proteins in the vicinity of AC, where the final steps in virus maturation and envelopment occur, indicates an important role of ESCRT pathway during these processes in HCMV life cycle. Both Vps4A and CHMP1A, the ESCRT-III component, influence the outcome of ESCRT recruitment via upstream parallel pathways using Tsg101, ALIX, or HECT-Ub ligases. Vps4A contributes to all three known primary mechanisms of ESCRT recruitment by viruses. Tsg101, a component of ESCRT-I, normally functions to deliver ubiquitinated transmembrane proteins to MVBs. ALIX binds to Tsg101 in addition to ESCRT-III protein CHMP-4B, thus linking ESCRT-I and ESCRT-III.
Where:
  gM:gN = complex of gM, gN
  HCMV Vesicle Formation Complex = complex of gM:gN, CHMP1A, HCMV Tegumented Virion, VPS4A
  ESCRT Regulator Complex = complex of CHMP1A, ESCRT-II, ESCRT-III, VPS4A, ESCRT-I
  ESCRT-II = complex of 2 VPS25, VPS36, SNF8
  ESCRT-III = complex of CHMP4, CHMP7, CHMP2, CHMP3, CHMP6
  CHMP4 = any of CHMP4A, CHMP4B, CHMP4C
  CHMP2 = any of CHMP2A, CHMP2B
  ESCRT-I = complex of VPS28, VPS37, TSG101, MVB12,UBAP1
  VPS37 = any of VPS37A, VPS37B, VPS37C, VPS37D
  MVB12,UBAP1 = any of MVB12, UBAP1
  MVB12 = any of MVB12A, MVB12B
PMID: 19640981
Next: step 16

Step 16. HCMV Final Envelopment
HCMV Vesicle Formation Complex [cytosol] + gB Homodimer [endosome membrane] + gH:gL:UL128:UL130:UL131A [endosome membrane] + gH:gL:gO (gCIII) [endosome membrane] → CHMP1A [cytosol] + HCMV Pre-release Virion [endosome lumen] + VPS4A [cytosol]
Activators (+): ESCRT Regulator Complex [cytosol]
As part of the HCMV Vesicle Formation Complex, Vps4 controls the release of ESCRT complexes from membranes. Upstream ESCRT complexes ESCRT-I and ESCRT-II are believed to work in parallel to recruit the cargo, whereas Vps4 and ESCRT-III work in series. Virus envelopment occurs by budding into endosomal vesicles, which fuse with the plasma membrane to release virions to the extracellular space. Accumulation of viral glycoproteins gM-gN and ESCRT proteins at the periphery of AC support this model of viral egress, where these proteins provide essential functions such as envelopment and endosomal budding before viral exit.
Both Vps4A and CHMP1A are localized in the vicinity of viral cytoplasmic assembly compartments, sites of viral maturation that develop in CMV-infected cells. Localization of CHMP1A and Vps4A proteins in the vicinity of AC, where the final steps in virus maturation and envelopment occur, indicates an important role of ESCRT pathway during these processes in HCMV life cycle. Both Vps4A and CHMP1A, the ESCRT-III component, influence the outcome of ESCRT recruitment via upstream parallel pathways using Tsg101, ALIX, or HECT-Ub ligases. Vps4A contributes to all three known primary mechanisms of ESCRT recruitment by viruses. Tsg101, a component of ESCRT-I, normally functions to deliver ubiquitinated transmembrane proteins to MVBs. ALIX binds to Tsg101 in addition to ESCRT-III protein CHMP-4B, thus linking ESCRT-I and ESCRT-III.
Where:
  gB Homodimer = complex of GB_HCMVM(461-907), GB_HCMVM(25-460)
  gH:gL:UL128:UL130:UL131A = complex of UL130, UL131A, gL, gH
  gH:gL:gO (gCIII) = complex of UL74, gL, gH
  HCMV Pre-release Virion = complex of HCMV Tegumented Virion, gH:gL:gO (gCIII), gB Homodimer, gH:gL:UL128:UL130:UL131A, gM:gN
PMID: 19640981
Next: step 17

Step 17. HCMV translocates from the endosome lumen to the extracellular region
HCMV Pre-release Virion [endosome lumen] → HCMV Mature Virion [extracellular region]
The enveloped virion is carried in a vesicle which will be released through exocytosis. This step carries virus particles as well as dense bodies to the extracellular space. The host cellular exocytic pathway carries out this process.
Where:
  HCMV Mature Virion = complex of HCMV Tegumented Virion, gH:gL:gO (gCIII), gB Homodimer, gH:gL:UL128:UL130:UL131A, gM:gN
PMID: 20564615

Step 18. B Nucleocapsid Assembly
60 CVC1:CVC2 [nucleoplasm] + UL52 [nucleoplasm] + 1500 UL32 [nucleoplasm] + HCMV B Capsid [viral capsid] + UL96 [nucleoplasm] → HCMV B Nucleocapsid [viral tegument]
A non-infectious B capsid aquires both tegument and transport protein in the nucleus. A putative capsid vertex capping complex (CVC), composed of UL77 (CVC1) and UL93 (CVC2) proteins, decorates penton tips, and the UL51 and UL52 proteins are added to provide capsid stability. The order of addition of capsid vertex and stabilizing proteins (UL77, UL93, UL51, and UL52) remains to be established. It is not yet resolved whether these proteins are to be considered components of the capsid or tegument. The most capsid-proximal major tegument protein in HCMV is the UL32 protein, pp150, added to nucleocapsids in the nucleus and accompanying maturing particles to the cytoplasm. The pp150 and ppUL96 proteins stabilize nucleocapsids in a common pathway of translocation to cytoplasmic sites of envelopment.
Where:
  HCMV B Nucleocapsid = complex of UL52, 60 CVC1:CVC2, UL96, 1500 UL32, HCMV B Capsid
Next: step 19

Step 19. HCMV B Nucleocapsid Translocation
NEC2 [nucleoplasm] + HCMV B Nucleocapsid [viral tegument] → HCMV B Nucleocapsid:NEC2 [host cell viral assembly compartment]
Catalysed by: Nuclear Egress Complex (NEC) [nucleoplasm], transmembrane protein transporter activity
Activators (+): Nuclear Egress Complex (NEC) [nucleoplasm]
Nucleocapsid B transport from the nucleus to the cytoplasm is carried out by a herpesvirus-conserved nuclear egress complex (NEC). The NEC is located at the inner nuclear membrane. This is probably one quality control step where preference is afforded to DNA-containing C capsids (nucleocapsids) over B capsids, possibly mediated by tegument proteins that associate with C capsids.The NEC is composed of a type II membrane-spanning component (NEC1, UL50 gene product) together with a nuclear lamina-interacting component (NEC2, UL53 gene product). This complex facilitates egress from the nucleus by recruiting cellular and viral protein kinases to phosphorylate and disrupt the nuclear lamina cage and allow nucleocapsid passage. Consistent with this, NEC1 or NEC2 mutant viruses in many herpesviruses including MCMV and HCMV accumulate nucleocapsids (C capsids) in the nucleus. In HCMV, host protein kinase C functions interchangeably with viral ppUL97/VPK, cellular p32, and the lamin B receptor in the NEC to phosphorylate lamins. Nucleocapsids are delivered to the cytoplasm with pp53/NEC2 remaining attached. ppUL53 accompanies the nucleocapsid as it is transported through the cytoplasm and becomes part of the tegument in mature virions. ppUL50/NEC1 remains in the nucleus and apparently cycles ppUL53.
Where:
  HCMV B Nucleocapsid:NEC2 = complex of HCMV B Nucleocapsid, NEC2

Members (82): AAAS, CEBPD, CHMP1A, CHMP2A, CHMP2B, CHMP3, CHMP4A, CHMP4B, CHMP4C, CHMP6, CHMP7, H2AC1, H2AC11, H2AC12, H2AC14, H2AC18, H2AC20, H2AC21, H2AC25, H2AC4, H2AC6, H2AC7, H2BC1, H2BC11, H2BC12, H2BC13, H2BC14, H2BC15, H2BC17, H2BC18, H2BC21, H2BC26, H2BC3, H2BC4, H2BC5, H2BC9, H3C1, H3C15, H4C1, HNRNPK, MVB12A, MVB12B, NDC1, NUP107, NUP133, NUP153, NUP155, NUP160, NUP188, NUP205, NUP210, NUP214, NUP35, NUP37, NUP42, NUP43, NUP50, NUP54, NUP58, NUP62, NUP85, NUP88, NUP93, NUP98, POM121, POM121C, RAE1, RANBP2, SEC13, SEH1L, SNF8, TPR, TSG101, UBAP1, VPS25, VPS28, VPS36, VPS37A, VPS37B, VPS37C, VPS37D, VPS4A
Human herpesvirus 5 strain Merlin genes: CVC1, CVC2, DBP, HELI, IRS1, MCP, NEC1, NEC2, RIR1, RL11, RL8A, RL9A, SCP, TRM1, TRM2, TRM3, TRS1, TRX1, TRX2, UL102, UL103, UL104, UL111A, UL112/UL113, UL117, UL120, UL121, UL122, UL130, UL131A, UL132, UL14, UL144, UL146, UL147, UL147A, UL148, UL15A, UL18, UL2, UL22A, UL23, UL24, UL25, UL26, UL29, UL31, UL32, UL35, UL36, UL38, UL41A, UL43, UL44, UL47, UL48, UL52, UL54, UL69, UL7, UL70, UL71, UL74, UL76, UL79, UL80, UL82, UL83, UL84, UL87, UL88, UL9, UL91, UL92, UL94, UL95, UL96, UL97, UL99, US22, US23, US32, gB, gH, gL, gM, gN
Human betaherpesvirus 5 genes: AY446894, RNA4.9